# References for The Colicin V Production (CvpA) Family (TC 9.B.160)

Fath, M.J., H.K. Mahanty, and R. Kolter. (1989). Characterization of a purF operon mutation which affects colicin V production. J. Bacteriol. 171: 3158-3161.